Lrrc19 (MGI:MGI:2140219)
GO-CAM causal activity model. Organism: Mus musculus.

Annotated activities:
- Lrrc19 acts causally upstream of or within toll-like receptor signaling pathway [direct assay: PMID 19679103]
- Lrrc19 acts causally upstream of or within interleukin-8 production [direct assay: PMID 19679103]
- Lrrc19 acts causally upstream of or within positive regulation of non-canonical NF-kappaB signal transduction [direct assay: PMID 19679103]
- Lrrc19 has signaling receptor activity [direct assay: PMID 19679103]
Other statements:
- Lrrc19 (located in plasma membrane) [direct assay: PMID 19679103]